MicroRNA biogenesis
The relevance of microRNA in post-infarction left ventricular remodelling and heart failure. Mieczysław Dutka, et al. Heart Fail Rev. 2019;24(4):575-586. PMC6560007, F1

MicroRNA biogenesis. The first stage of biogenesis of microRNA is the transcription of miRNA genes performed in the nucleus with the participation of RNA polymerase II. This process results in the creation of pri-miRNAs. At the next stage, the pri-miRNAs are cleaved into precursor miRNAs (pre-miRNAs). This happens with the participation of the Drosha enzyme in association with the DGCR8 protein (DiGeorge syndrome Critical Region 8). This complex creates pre-miRNA. There is also an alternative pathway by the direct splicing of mRNA introns, bypassing the Drosha processing. The pre-miRNA molecules formed in this way are called mirtrons. Both these types of molecules (pre-miRNAs and mirtrons) are actively transported to the cytoplasm by Exportin-5. In the cytoplasm, the next stage of the maturation of pre-miRNA takes place. At this stage, the Dicer enzyme together with TRBP2 (transactivating response RNA-binding protein) creates the double-stranded miRNA duplexes. Each of these duplexes has a functional miRNA leading strand and a passenger strand. Next, the duplex is unwound, and the passenger strand is degraded. From this moment, the leading strand, as a mature miRNA, can enter the miRISC (miRNA-induced silencing complex) by connecting with Argonaute proteins. Other abbreviations: PABP poly A binding protein, CCR4 C-C chemokine receptor type 4, AGO-1 Argonaute protein 1, AGO-2 Argonaute protein 2

Candidate Homo sapiens genes, from OCR of the figure and alias matching: DGCR8, DROSHA, CCR4
